Nrt
Organism: Drosophila melanogaster
Protein name: Neurotactin

Ligands in cell-cell communication lists:
Ama (Protein amalgam): listed by FlyPhoneDB2; other; high rank; annotation
BthD (Selenoprotein BthD): listed by FlyPhoneDB2; other; low rank; prediction
Drs (Drosomycin): listed by FlyPhoneDB2; other; low rank; prediction